MNXR131014: hydroxycyclohexanecarboxylate dehydrogenase

Reaction: NADH (MNXM10) + (1S,4S)-4-hydroxy-3-oxocyclohexane-1-carboxylate (MNXM3737) = (-)t-3,t-4-Dihydroxycyclohexane-c-1-carboxylate (MNXM165258) + NAD(+) (MNXM8)
Not balanced or not checked.
Compounds:
- NADH (MNXM10; chebi:57945), C21H27N7O14P2, charge -2, SMILES NC(=O)C1=CN([C@@H]2O[C@H](COP(=O)([O-])OP(=O)([O-])OC[C@H]3O[C@@H](N4C=NC5=C4N=CN=C5N)[C@H](O)[C@@H]3O)[C@@H](O)[C@H]2O)C=CC1
- (1S,4S)-4-hydroxy-3-oxocyclohexane-1-carboxylate (MNXM3737; chebi:57414), C7H9O4, charge -1, SMILES O=C([O-])[C@H]1CC[C@H](O)C(=O)C1
- (-)t-3,t-4-Dihydroxycyclohexane-c-1-carboxylate (MNXM165258; sabiorkM:27308)
- NAD(+) (MNXM8; chebi:57540), C21H26N7O14P2, charge -1, SMILES NC(=O)C1=CC=C[N+]([C@@H]2O[C@H](COP(=O)([O-])OP(=O)([O-])OC[C@H]3O[C@@H](N4C=NC5=C4N=CN=C5N)[C@H](O)[C@@H]3O)[C@@H](O)[C@H]2O)=C1
EC numbers: 1.1.1.166 (hydroxycyclohexanecarboxylate dehydrogenase)

The same reaction in each source database:
- SABIO-RK 12023: NAD+ + (-)t-3,t-4-Dihydroxycyclohexane-c-1-carboxylate = NADH + H+ + 4-Hydroxy-3-oxocyclohexane-1-carboxylate
